ARCN1 (archain 1)
Signalling relations curated in SPIKE. Organism: Homo sapiens.

Interacts with: PHLDA3 (Y2H) [PMID 17145710, 17353931]; COPB1 (IP) [PMID 16713569]; TSC22D1 (Y2H) [PMID 17145710, 17353931]